Epilepsy with myoclonic absence
KEGG disease H01822
Category: Nervous system disease

Epilepsy with myoclonic absences (EMA) is characterized clinically by rhythmic and bilateral jerks of the limbs of severe intensity, often associated with a progressive tonic contraction. The diagnosis is based on clinical observation and ictal polygraphic and video-EEG recording. The ictal EEG shows bilateral, synchronous and symmetrical spike and wave discharges repeated at 3 Hz. The age of onset of seizures is usually between 3 and 12 years, with a peak at around 5 to 7 years of age. The mental development of children with EMA is usually slow, and the long-term prognosis is poor.

Classification
- Human diseases in ICD-11 classification > 08 Diseases of the nervous system > Epilepsy or seizures > 8A61  Genetic or presumed genetic syndromes primarily expressed as epilepsy

Comment
- See also H00808 Idiopathic generalized epilepsies.

Cross-references
- ICD-11: 8A61.23
- MeSH: D004831

References
- Bureau M and Tassinari CA. Epilepsy with myoclonic absences. Brain Dev 27:178-84 (2005) doi:10.1016/j.braindev.2004.01.008
- Zanzmera P et al. Epilepsy with myoclonic absences: Electroclinical characteristics in a distinctive pediatric epilepsy phenotype. Epilepsy Behav 64:242-247 (2016) PMID:27770719 [drug]
